arsenic detoxification (yeast) (MetaCyc pathway; reactions matched in BKMS-react)

- ABC-type glutathione-S-conjugate transporter (EC 7.6.2.3) [Homo sapiens ABCC1, ABCC2, ABCC3, ABCC4, ABCC6, ABCC10, ABCC11, RALBP1; Mus musculus Abcc1, Abcc2, Abcc3, Abcc4, Abcc6, Abcc10, Ralbp1; Saccharomyces cerevisiae S288C YCF1, YOR1]: ATP + H2O + S-(arsenic)glutathione[side 1] = ADP + phosphate + S-(arsenic)glutathione[side 2]
   note: natural substrates
   ids: MetaCyc RXN-22320; BRENDA BS445155
- no enzyme assigned: S-adenosyl-L-methionine + arsenite-[arsenite methyltransferase] + reduced thioredoxin = S-adenosyl-L-homocysteine + methylarsenite-[arsenite methyltransferase] + oxidized thioredoxin + H+
   note: natural substrates, generic, protein
   ids: MetaCyc RXN-22333
- no enzyme assigned: S-adenosyl-L-methionine + methylarsenite-[arsenite methyltransferase] + reduced thioredoxin = S-adenosyl-L-homocysteine + dimethylarsenite-[arsenite methyltransferase] + oxidized thioredoxin + H+
   note: natural substrates, generic, protein
   ids: MetaCyc RXN-22334
- arsenate reductase (glutathione/glutaredoxin) (EC 1.20.4.1) [Escherichia coli K-12 yfjU, arsC; Arabidopsis thaliana CDC25, HAC1]: arsenate + glutathione + reduced glutaredoxin + H+ = arsenous acid + [glutaredoxin]-glutathione disulfide + H2O
   note: natural substrates, generic
   ids: MetaCyc RXN-982
- no enzyme assigned: methylarsenite-[arsenite methyltransferase] + H2O = methylarsonous acid + [arsenite methyltransferase]
   note: natural substrates, protein
   ids: MetaCyc RXN-22329
- no enzyme assigned: dimethylarsenite-[arsenite methyltransferase] + H2O = dimethylarsinous acid + [arsenite methyltransferase]
   note: natural substrates, protein
   ids: MetaCyc RXN-22335
- no enzyme assigned: arsenous acid + glutathione = arsenic triglutathione + H2O
   note: |FRAME: GLUTATHIONE Glutathione| (GSH) is the major thiol in mammalian cells, present at millimolar concentrations. It reacts readily with As(III) to form the triglutathione complex inside cells |CITS: [7841340]|. Some microorganisms use thiols other than GSH as their major intracellular reductant and may form different As—thiol conjugates |CITS: [25325836]|.  The |FRAME: CPD-22658| complex is unstable in vitro, and dithiols (such as cysteine groups of |FRAME: EC-2.1.1.137|) can readily abstract As(III) from it |CITS: [25325836]|.; natural substrates
   ids: MetaCyc RXN-21019
- no enzyme assigned: arsenous acid = arsenite + H+
   note: natural substrates
   ids: MetaCyc RXN-22315
- no enzyme assigned: arsenous acid = arsenous acid
   note: natural substrates
   ids: MetaCyc TRANS-RXN0-551
- no enzyme assigned: arsenic triglutathione + [arsenite methyltransferase] = arsenite-[arsenite methyltransferase] + glutathione
   note: natural substrates, protein
   ids: MetaCyc RXN-22332
- no enzyme assigned: H+ + arsenite = H+ + arsenite
   note: natural substrates
   ids: MetaCyc TRANS-RXN0-264
- no enzyme assigned: arsenate + Na+ = arsenate + Na+
   note: natural substrates
   ids: MetaCyc RXN-22325
Gene names in square brackets are Swiss-Prot proteins with that EC number.